Target family: Other antimalarial targets
Class: protein

Members:
- Plasmodium falciparum acetyl-CoA synthetase
- Plasmodium falciparum cleavage and polyadenylation specificity factor subunit 3
- Plasmodium falciparum GPI-anchored wall transfer protein 1
- Plasmodium falciparum N-myristoyltransferase